lipoate--protein ligase
Rhea reaction RHEA:49288

Enzyme classification: EC 6.3.1.20, lipoate--protein ligase
Equation: L-lysyl-[lipoyl-carrier protein] + (R)-lipoate + ATP = N(6)-[(R)-lipoyl]-L-lysyl-[lipoyl-carrier protein] + AMP + diphosphate + H(+)
Participants:
- L-lysyl-[lipoyl-carrier protein]: GENERIC:10500; reactive part L-lysine residue (CHEBI:29969)
- (R)-lipoate: CHEBI:83088; formula C8H13O2S2, charge -1; SMILES O=C([O-])CCCC[C@@H]1CCSS1
- ATP [ATP(4−)]: CHEBI:30616; formula C10H12N5O13P3, charge -4; SMILES Nc1ncnc2c1ncn2[C@@H]1O[C@H](COP(=O)([O-])OP(=O)([O-])OP(=O)([O-])[O-])[C@@H](O)[C@H]1O
- N(6)-[(R)-lipoyl]-L-lysyl-[lipoyl-carrier protein]: GENERIC:10502; reactive part N(6)-[(R)-lipoyl]-L-lysine residue (CHEBI:83099)
- AMP [adenosine 5'-monophosphate(2−)]: CHEBI:456215; formula C10H12N5O7P, charge -2; SMILES Nc1ncnc2c1ncn2[C@@H]1O[C@H](COP(=O)([O-])[O-])[C@@H](O)[C@H]1O
- diphosphate [diphosphate(3−)]: CHEBI:33019; formula HO7P2, charge -3; SMILES O=P([O-])([O-])OP(=O)([O-])O
- H(+) [hydron]: CHEBI:15378; formula H, charge 1; SMILES [H+]
Reaction SMILES (left to right): *N[C@@H](CCCC[NH3+])C(*)=O.O=C([O-])CCCC[C@@H]1CCSS1.NC1=NC=NC2=C1N=CN2[C@@H]1O[C@H](COP(=O)([O-])OP(=O)([O-])OP(=O)([O-])[O-])[C@@H](O)[C@H]1O>>*N[C@@H](CCCCNC(=O)CCCC[C@@H]1CCSS1)C(*)=O.NC1=NC=NC2=C1N=CN2[C@@H]1O[C@H](COP(=O)([O-])[O-])[C@@H](O)[C@H]1O.O=P([O-])([O-])OP(=O)([O-])O.[H+]
Status: approved, chemically balanced.
Gene Ontology function: GO:0016979 lipoate-protein ligase activity
Cross-references: EcoCyc RXN-17127; MetaCyc RXN-17127; KEGG R11143
Comment: Multi-step reaction: RHEA:12913 and RHEA:20473.

Enzymes curated in Swiss-Prot (81 proteins, 79 organisms):
- Bacillus subtilis (strain 168): lplJ, Lipoate-protein ligase LplJ (O07608; experimental; PMID:21338420)
- Plasmodium falciparum (isolate 3D7): LipL1, Lipoate--protein ligase 1 (Q8IEG9; experimental; PMID:17244193, PMID:25116855, PMID:28543853)
- Staphylococcus aureus (strain Mu50 / ATCC 700699): SAV1028, Lipoate--protein ligase 1 (A0A0H3JR16; experimental; PMID:26166706); SAV0327, Lipoate--protein ligase 2 (A0A0H3JX98; experimental; PMID:26166706)
- Streptococcus pyogenes serotype M5 (strain Manfredo): lplA, Lipoate--protein ligase (P0DN72; experimental; PMID:26166706)
- Thermoplasma acidophilum (strain ATCC 25905 / DSM 1728 / JCM 9062 / NBRC 15155 / AMRC-C165): lplA, Lipoate-protein ligase A subunit 1 (Q9HKT1; experimental; PMID:19520844, PMID:19594830); lplB, Lipoate-protein ligase A subunit 2 (Q9HKT2; experimental; PMID:19520844, PMID:19594830)
- Aeromonas hydrophila subsp. hydrophila (strain ATCC 7966 / DSM 30187 / BCRC 13018 / CCUG 14551 / JCM 1027 / KCTC 2358 / NCIMB 9240 / NCTC 8049): lplA, Lipoate-protein ligase A (A0KMH0; by sequence model)
- Aeromonas salmonicida (strain A449): lplA, Lipoate-protein ligase A (A4SQ09; by sequence model)
- Aeropyrum pernix (strain ATCC 700893 / DSM 11879 / JCM 9820 / NBRC 100138 / K1): lplA, Putative lipoate-protein ligase A (Q9Y9E6)
- Bdellovibrio bacteriovorus (strain ATCC 15356 / DSM 50701 / NCIMB 9529 / HD100): lplA, Lipoate-protein ligase A (P60809; by sequence model)
- Blochmanniella floridana: lplA, Lipoate-protein ligase A (Q7VR65; by sequence model)
- Blochmanniella pennsylvanica (strain BPEN): lplA, Lipoate-protein ligase A (Q492U9; by sequence model)
- Citrobacter koseri (strain ATCC BAA-895 / CDC 4225-83 / SGSC4696): lplA, Lipoate-protein ligase A (A8ALX2; by sequence model)
- Cronobacter sakazakii (strain ATCC BAA-894) (Enterobacter sakazakii): lplA, Lipoate-protein ligase A (A7MIG6; by sequence model)
- Enterobacter sp. (strain 638): lplA, Lipoate-protein ligase A (A4W6A2; by sequence model)
- Escherichia coli (strain 55989 / EAEC): lplA, Lipoate-protein ligase A (B7LEN2; by sequence model)
- Escherichia coli (strain ATCC 8739 / DSM 1576 / NBRC 3972 / NCIMB 8545 / WDCM 00012 / Crooks): lplA, Lipoate-protein ligase A (B1IS33; by sequence model)
- Escherichia coli (strain K12 / DH10B): lplA, Lipoate-protein ligase A (B1XFJ6; by sequence model)
- Escherichia coli (strain K12 / MC4100 / BW2952): lplA, Lipoate-protein ligase A (C4ZT68; by sequence model)
- Escherichia coli (strain K12): lplA, Lipoate-protein ligase A (P32099)
- Escherichia coli (strain SE11): lplA, Lipoate-protein ligase A (B6I6N3; by sequence model)
- Escherichia coli (strain SMS-3-5 / SECEC): lplA, Lipoate-protein ligase A (B1LEJ1; by sequence model)
- Escherichia coli (strain UTI89 / UPEC): lplA, Lipoate-protein ligase A (Q1R257; by sequence model)
- Escherichia coli O127:H6 (strain E2348/69 / EPEC): lplA, Lipoate-protein ligase A (B7UR14; by sequence model)
- Escherichia coli O139:H28 (strain E24377A / ETEC): lplA, Lipoate-protein ligase A (A7ZVS8; by sequence model)
- Escherichia coli O157:H7: lplA, Lipoate-protein ligase A (P60776; by sequence model)
- Escherichia coli O17:K52:H18 (strain UMN026 / ExPEC): lplA, Lipoate-protein ligase A (B7NH54; by sequence model)
- Escherichia coli O1:K1 / APEC: lplA, Lipoate-protein ligase A (A1AJV3; by sequence model)
- Escherichia coli O45:K1 (strain S88 / ExPEC): lplA, Lipoate-protein ligase A (B7MNJ3; by sequence model)
- Escherichia coli O6:H1 (strain CFT073 / ATCC 700928 / UPEC): lplA, Lipoate-protein ligase A (Q8FA49; by sequence model)
- Escherichia coli O6:K15:H31 (strain 536 / UPEC): lplA, Lipoate-protein ligase A (Q0T8S7; by sequence model)
- Escherichia coli O7:K1 (strain IAI39 / ExPEC): lplA, Lipoate-protein ligase A (B7NW66; by sequence model)
- Escherichia coli O8 (strain IAI1): lplA, Lipoate-protein ligase A (B7LXU8; by sequence model)
- Escherichia coli O81 (strain ED1a): lplA, Lipoate-protein ligase A (B7MTD2; by sequence model)
- Escherichia coli O9:H4 (strain HS): lplA, Lipoate-protein ligase A (A8A8B4; by sequence model)
- Escherichia fergusonii (strain ATCC 35469 / DSM 13698 / CCUG 18766 / IAM 14443 / JCM 21226 / LMG 7866 / NBRC 102419 / NCTC 12128 / CDC 0568-73): lplA, Lipoate-protein ligase A (B7LNS6; by sequence model)
- Klebsiella pneumoniae subsp. pneumoniae (strain ATCC 700721 / MGH 78578): lplA, Lipoate-protein ligase A (A6TI00; by sequence model)
- Klebsiella variicola (strain 342) (Klebsiella pneumoniae): lplA, Lipoate-protein ligase A (B5Y273; by sequence model)
- Mycoplasmoides genitalium (strain ATCC 33530 / DSM 19775 / NCTC 10195 / G37) (Mycoplasma genitalium): lplA, Probable lipoate-protein ligase A (P47512)
- Mycoplasmoides pneumoniae (strain ATCC 29342 / M129 / Subtype 1) (Mycoplasma pneumoniae): lplA, Probable lipoate-protein ligase A (P75394)
- Pectobacterium carotovorum subsp. carotovorum (strain PC1): lplA, Lipoate-protein ligase A (C6DKP5; by sequence model)
- Psychrobacter cryohalolentis (strain ATCC BAA-1226 / DSM 17306 / VKM B-2378 / K5): lplA, Lipoate-protein ligase A (Q1QEC2; by sequence model)
- Saccharomyces cerevisiae (strain ATCC 204508 / S288c) (Baker's yeast): AIM22, Putative lipoate-protein ligase A (P47051)
- Saccharomyces cerevisiae (strain AWRI1631) (Baker's yeast): AIM22, Putative lipoate-protein ligase A (B5VLD2)
- Saccharomyces cerevisiae (strain RM11-1a) (Baker's yeast): AIM22, Putative lipoate-protein ligase A (B3LQ66)
- Saccharomyces cerevisiae (strain YJM789) (Baker's yeast): AIM22, Putative lipoate-protein ligase A (A6ZPT1)
- Salmonella agona (strain SL483): lplA, Lipoate-protein ligase A (B5F534; by sequence model)
- Salmonella arizonae (strain ATCC BAA-731 / CDC346-86 / RSK2980): lplA, Lipoate-protein ligase A (A9MRA3; by sequence model)
- Salmonella choleraesuis (strain SC-B67): lplA, Lipoate-protein ligase A (Q57G36; by sequence model)
- Salmonella dublin (strain CT_02021853): lplA, Lipoate-protein ligase A (B5FTD0; by sequence model)
- Salmonella enteritidis PT4 (strain P125109): lplA, Lipoate-protein ligase A (B5R2K1; by sequence model)
- Salmonella gallinarum (strain 287/91 / NCTC 13346): lplA, Lipoate-protein ligase A (B5R9V4; by sequence model)
- Salmonella heidelberg (strain SL476): lplA, Lipoate-protein ligase A (B4TH09; by sequence model)
- Salmonella newport (strain SL254): lplA, Lipoate-protein ligase A (B4T4I0; by sequence model)
- Salmonella paratyphi A (strain AKU_12601): lplA, Lipoate-protein ligase A (B5BAK2; by sequence model)
- Salmonella paratyphi A (strain ATCC 9150 / SARB42): lplA, Lipoate-protein ligase A (Q5PK29; by sequence model)
- Salmonella paratyphi B (strain ATCC BAA-1250 / SPB7): lplA, Lipoate-protein ligase A (A9N7E6; by sequence model)
- Salmonella paratyphi C (strain RKS4594): lplA, Lipoate-protein ligase A (C0Q7M8; by sequence model)
- Salmonella schwarzengrund (strain CVM19633): lplA, Lipoate-protein ligase A (B4TU46; by sequence model)
- Salmonella typhi: lplA, Lipoate-protein ligase A (Q8Z0U0; by sequence model)
- Salmonella typhimurium (strain LT2 / SGSC1412 / ATCC 700720): lplA, Lipoate-protein ligase A (Q8ZJV1; by sequence model)
- Schizosaccharomyces pombe (strain 972 / ATCC 24843) (Fission yeast): aim22, Putative lipoate-protein ligase A (O13629)
- Serratia proteamaculans (strain 568): lplA, Lipoate-protein ligase A (A8GDS3; by sequence model)
- Shigella boydii serotype 18 (strain CDC 3083-94 / BS512): lplA, Lipoate-protein ligase A (B2TZR8; by sequence model)
- Shigella boydii serotype 4 (strain Sb227): lplA, Lipoate-protein ligase A (Q31SV2; by sequence model)
- Shigella dysenteriae serotype 1 (strain Sd197): lplA, Lipoate-protein ligase A (Q327K9; by sequence model)
- Shigella sonnei (strain Ss046): lplA, Lipoate-protein ligase A (Q3YU08; by sequence model)
- Vibrio cholerae serotype O1 (strain ATCC 39315 / El Tor Inaba N16961): lplA, Lipoate-protein ligase A (Q9KS71; by sequence model)
- Vibrio cholerae serotype O1 (strain ATCC 39541 / Classical Ogawa 395 / O395): lplA, Lipoate-protein ligase A (A5F8E4; by sequence model)
- Vibrio cholerae serotype O1 (strain M66-2): lplA, Lipoate-protein ligase A (C3LM83; by sequence model)
- Yersinia enterocolitica serotype O:8 / biotype 1B (strain NCTC 13174 / 8081): lplA, Lipoate-protein ligase A (A1JPK8; by sequence model)
- Yersinia pestis: lplA, Lipoate-protein ligase A (Q8ZDY2; by sequence model)
- Yersinia pestis (strain Pestoides F): lplA, Lipoate-protein ligase A (A4TIN0; by sequence model)
- Yersinia pestis bv. Antiqua (strain Angola): lplA, Lipoate-protein ligase A (A9R087; by sequence model)
- Yersinia pestis bv. Antiqua (strain Antiqua): lplA, Lipoate-protein ligase A (Q1C748; by sequence model)
- Yersinia pestis bv. Antiqua (strain Nepal516): lplA, Lipoate-protein ligase A (Q1CII3; by sequence model)
- Yersinia pseudotuberculosis serotype I (strain IP32953): lplA, Lipoate-protein ligase A (Q66A10; by sequence model)
- Yersinia pseudotuberculosis serotype IB (strain PB1/+): lplA, Lipoate-protein ligase A (B2K5K7; by sequence model)
- Yersinia pseudotuberculosis serotype O:1b (strain IP 31758): lplA, Lipoate-protein ligase A (A7FHI0; by sequence model)
- Yersinia pseudotuberculosis serotype O:3 (strain YPIII): lplA, Lipoate-protein ligase A (B1JJ36; by sequence model)

Literature: PMID:7639702, PMID:19594830, PMID:9218413, PMID:21338420, PMID:14700636, PMID:10966480, PMID:17570395, PMID:19520844, PMID:26166706, PMID:16141198, PMID:16043486, PMID:8206909
